MNXR191760: reaction in the MetaNetX namespace

Reaction: a mycofactocinol + (S)-carvone = a mycofactocinone + (1S,5S)-carveol
Not balanced or not checked.
Compounds:
- a mycofactocinol (MNXM1134531; metacycM:Mycofactocinols), C19H26NO8*, charge 0, SMILES [*]O[C@H]1[C@H](O)[C@@H](O)[C@H](OC2=CC=C(CC3NC(O)=C(O)C3(C)C)C=C2)O[C@@H]1CO
- (S)-carvone (MNXM1370993; chebi:15399), C10H14O, charge 0, SMILES C=C(C)[C@H]1CC=C(C)C(=O)C1
- a mycofactocinone (MNXM1134532; metacycM:Mycofactocinones), C19H24NO8*, charge 0, SMILES [*]O[C@H]1[C@H](O)[C@@H](O)[C@H](OC2=CC=C(CC3NC(=O)C(=O)C3(C)C)C=C2)O[C@@H]1CO
- (1S,5S)-carveol (MNXM4886; chebi:232), C10H16O, charge 0, SMILES C=C(C)[C@H]1CC=C(C)[C@@H](O)C1
EC numbers: 1.1.98

The same reaction in each source database:
- MetaCyc RXN-9401: (4S,6S)-cis-carveol + a mycofactocinone => (+)-carvone + a mycofactocinol
